Organism: Homo sapiens

Regulation collected from pathway and interaction resources:
RELA (Transcription factor p65) activates [this gene product] [HINT, Wang; PMID 19122653, 20876114]
Signalling regulators without a cited paper, each activates [this gene product]: ATF2, IL17A, IL1B, IRF6, JUN, NFKB1, NFKBIA, STAT3, TNF [Wang]
Signalling regulators without a cited paper, each inhibits [this gene product]: MAPK1 [Wang]
NFKB1 complex induces transcription of [this gene product] [CytReg, ExTRI, NTNU.Curated, TRRUST; PMID 17182554, 17569750, 17707233, 17982049, 18375954, 18802055, 19122653, 19185846, 19592489, 19624579, 20228197, 20876114, 21097874, 23916470]
NFKB1+NFKB2 complex induces transcription of [this gene product] [CytReg, ExTRI, NTNU.Curated, TRRUST; PMID 17182554, 17569750, 17707233, 17982049, 18375954, 18802055, 19122653, 19185846, 19592489, 19624579, 20228197, 20876114, 21097874, 23916470]
NFKB1+REL complex induces transcription of [this gene product] [CytReg, ExTRI, NTNU.Curated, TRRUST; PMID 17182554, 17569750, 17707233, 17982049, 18375954, 18802055, 19122653, 19185846, 19592489, 19624579, 20228197, 20876114, 21097874, 23916470]
NFKB1+RELA complex induces transcription of [this gene product] [CytReg, ExTRI, NTNU.Curated, TRRUST; PMID 17182554, 17569750, 17707233, 17982049, 18375954, 18802055, 19122653, 19185846, 19592489, 19624579, 20228197, 20876114, 21097874, 23916470]
NFKB1+RELB complex induces transcription of [this gene product] [CytReg, ExTRI, NTNU.Curated, TRRUST; PMID 17182554, 17569750, 17707233, 17982049, 18375954, 18802055, 19122653, 19185846, 19592489, 19624579, 20228197, 20876114, 21097874, 23916470]
NFKB2 complex induces transcription of [this gene product] [CytReg, ExTRI, NTNU.Curated, TRRUST; PMID 17182554, 17569750, 17707233, 17982049, 18375954, 18802055, 19122653, 19185846, 19592489, 19624579, 20228197, 20876114, 21097874, 23916470]
NFKB2+REL complex induces transcription of [this gene product] [CytReg, ExTRI, NTNU.Curated, TRRUST; PMID 17182554, 17569750, 17707233, 17982049, 18375954, 18802055, 19122653, 19185846, 19592489, 19624579, 20228197, 20876114, 21097874, 23916470]
NFKB2+RELA complex induces transcription of [this gene product] [CytReg, ExTRI, NTNU.Curated, TRRUST; PMID 17182554, 17569750, 17707233, 17982049, 18375954, 18802055, 19122653, 19185846, 19592489, 19624579, 20228197, 20876114, 21097874, 23916470]
NFKB2+RELB complex induces transcription of [this gene product] [CytReg, ExTRI, NTNU.Curated, TRRUST; PMID 17182554, 17569750, 17707233, 17982049, 18375954, 18802055, 19122653, 19185846, 19592489, 19624579, 20228197, 20876114, 21097874, 23916470]
REL complex induces transcription of [this gene product] [CytReg, ExTRI, NTNU.Curated, TRRUST; PMID 17182554, 17569750, 17707233, 17982049, 18375954, 18802055, 19122653, 19185846, 19592489, 19624579, 20228197, 20876114, 21097874, 23916470]
RELA complex induces transcription of [this gene product] [CytReg, ExTRI, NTNU.Curated, TRRUST; PMID 17182554, 17569750, 17707233, 17982049, 18375954, 18802055, 19122653, 19185846, 19592489, 19624579, 20228197, 20876114, 21097874, 23916470]
RELA+RELB complex induces transcription of [this gene product] [CytReg, ExTRI, NTNU.Curated, TRRUST; PMID 17182554, 17569750, 17707233, 17982049, 18375954, 18802055, 19122653, 19185846, 19592489, 19624579, 20228197, 20876114, 21097874, 23916470]
RELB complex induces transcription of [this gene product] [CytReg, ExTRI, NTNU.Curated, TRRUST; PMID 17182554, 17569750, 17707233, 17982049, 18375954, 18802055, 19122653, 19185846, 19592489, 19624579, 20228197, 20876114, 21097874, 23916470]
REL+RELA complex induces transcription of [this gene product] [CytReg, ExTRI, NTNU.Curated, TRRUST; PMID 17182554, 17569750, 17707233, 17982049, 18375954, 18802055, 19122653, 19185846, 19592489, 19624579, 20228197, 20876114, 21097874, 23916470]
REL+RELB complex induces transcription of [this gene product] [CytReg, ExTRI, NTNU.Curated, TRRUST; PMID 17182554, 17569750, 17707233, 17982049, 18375954, 18802055, 19122653, 19185846, 19592489, 19624579, 20228197, 20876114, 21097874, 23916470]
RELA (Transcription factor p65) induces transcription of [this gene product] [CytReg, ExTRI, KEGG, NTNU.Curated, TRRUST, DoRothEA confidence A; PMID 17182554, 17569750, 17707233, 17982049, 18375954, 19122653, 19185846, 19592489, 19624579, 20228197, 20876114, 21097874]
NFKB1 (Nuclear factor NF-kappa-B p105 subunit) induces transcription of [this gene product] [CytReg, ExTRI, KEGG, TRRUST, DoRothEA confidence A; PMID 17182554, 17569750, 17707233, 17982049, 18375954, 19592489, 19624579, 20228197, 21097874]
REL (Proto-oncogene c-Rel) induces transcription of [this gene product] [CytReg, ExTRI, GEREDB, NTNU.Curated; PMID 17182554, 17982049, 18523276, 19122653, 19592489, 19624579, 20876114, 23916470]
FOSB+JUN complex induces transcription of [this gene product] [CytReg, ExTRI, TRRUST; PMID 17569750, 19592489, 21987655, 22904313]
FOSB+JUNB complex induces transcription of [this gene product] [CytReg, ExTRI, TRRUST; PMID 17569750, 19592489, 21987655, 22904313]
FOSB+JUND complex induces transcription of [this gene product] [CytReg, ExTRI, TRRUST; PMID 17569750, 19592489, 21987655, 22904313]
FOSL1+JUN complex induces transcription of [this gene product] [CytReg, ExTRI, TRRUST; PMID 17569750, 19592489, 21987655, 22904313]
FOSL1+JUNB complex induces transcription of [this gene product] [CytReg, ExTRI, TRRUST; PMID 17569750, 19592489, 21987655, 22904313]
FOSL1+JUND complex induces transcription of [this gene product] [CytReg, ExTRI, TRRUST; PMID 17569750, 19592489, 21987655, 22904313]
FOSL2+JUN complex induces transcription of [this gene product] [CytReg, ExTRI, TRRUST; PMID 17569750, 19592489, 21987655, 22904313]
FOSL2+JUNB complex induces transcription of [this gene product] [CytReg, ExTRI, TRRUST; PMID 17569750, 19592489, 21987655, 22904313]
FOSL2+JUND complex induces transcription of [this gene product] [CytReg, ExTRI, TRRUST; PMID 17569750, 19592489, 21987655, 22904313]
FOS+JUN complex induces transcription of [this gene product] [CytReg, ExTRI, TRRUST; PMID 17569750, 19592489, 21987655, 22904313]
FOS+JUNB complex induces transcription of [this gene product] [CytReg, ExTRI, TRRUST; PMID 17569750, 19592489, 21987655, 22904313]
FOS+JUND complex induces transcription of [this gene product] [CytReg, ExTRI, TRRUST; PMID 17569750, 19592489, 21987655, 22904313]
JUN complex induces transcription of [this gene product] [CytReg, ExTRI, TRRUST; PMID 17569750, 19592489, 21987655, 22904313]
JUNB complex induces transcription of [this gene product] [CytReg, ExTRI, TRRUST; PMID 17569750, 19592489, 21987655, 22904313]
JUNB+JUND complex induces transcription of [this gene product] [CytReg, ExTRI, TRRUST; PMID 17569750, 19592489, 21987655, 22904313]
JUND complex induces transcription of [this gene product] [CytReg, ExTRI, TRRUST; PMID 17569750, 19592489, 21987655, 22904313]
JUN+JUNB complex induces transcription of [this gene product] [CytReg, ExTRI, TRRUST; PMID 17569750, 19592489, 21987655, 22904313]
JUN+JUND complex induces transcription of [this gene product] [CytReg, ExTRI, TRRUST; PMID 17569750, 19592489, 21987655, 22904313]
ATF2 (Cyclic AMP-dependent transcription factor ATF-2) induces transcription of [this gene product] [CytReg, ExTRI, NTNU.Curated; PMID 18802055, 19592489, 22904313]
JUN (Transcription factor Jun) induces transcription of [this gene product] [CytReg, TRRUST, DoRothEA confidence D; PMID 17569750, 19592489, 22904313]
IRF3 (Interferon regulatory factor 3) induces transcription of [this gene product] [CytReg, ExTRI, NTNU.Curated; PMID 18802055, 22127978]
NFKB2 (Nuclear factor NF-kappa-B p100 subunit) induces transcription of [this gene product] [CytReg; PMID 17182554, 17982049]
ATF4 (Cyclic AMP-dependent transcription factor ATF-4) induces transcription of [this gene product] [CytReg; PMID 26174742]
BATF (Basic leucine zipper transcriptional factor ATF-like) induces transcription of [this gene product] [CytReg; PMID 22983707]
CEBPD (CCAAT/enhancer-binding protein delta) induces transcription of [this gene product] [SIGNOR, TRRUST, DoRothEA confidence D; PMID 23028973]
DDIT3 (DNA damage-inducible transcript 3 protein) induces transcription of [this gene product] [CytReg, ExTRI; PMID 20876114]
DDIT3 (DDIT3 upstream open reading frame protein) induces transcription of [this gene product] [CytReg, ExTRI; PMID 20876114]
E2F1 (Transcription factor E2F1) induces transcription of [this gene product] [CytReg, TRRUST, DoRothEA confidence D; PMID 17707233]
FOS (Protein c-Fos) induces transcription of [this gene product] [CytReg; PMID 19592489]
IRF1 (Interferon regulatory factor 1) induces transcription of [this gene product] [CytReg, ExTRI; PMID 21097874]
IRF4 (Interferon regulatory factor 4) induces transcription of [this gene product] [CytReg; PMID 22983707]
SATB1 (DNA-binding protein SATB1) represses transcription of [this gene product] [SIGNOR; PMID 17343824]
SMAD3 (SMAD family member 3) induces transcription of [this gene product] [CytReg, ExTRI, NTNU.Curated; PMID 18802055]
STAT3 (Signal transducer and activator of transcription 3) induces transcription of [this gene product] [CytReg, ExTRI, NTNU.Curated; PMID 19185846]
Binding partners, no direction known: IL12B [HINT, InnateDB, IntAct, SPIKE, Wang; PMID 11114383, 12023369, 18680750, 18708069, 22325775, 25354530, 28871249, 29287995, 29997244, 32479512, 33606986, 38287195]; [this gene product] [HINT, HPRD; PMID 12671732, 18708069, 29287995]; PEX19 [HuRI, IntAct; PMID 25416956, 32296183]

Intercellular roles and location: extracellular, intracellular, ligand, secreted
SignaLink pathways: JAK/STAT

Target: IL23A
Identifier: Q9NPF7
Protein name: Interleukin-23 subunit alpha